Organism: Homo sapiens

Components:
SEC24D (Protein transport protein Sec24D, UniProt O94855)
SEC31A (Protein transport protein Sec31A, UniProt O94979)
SEC24A (Protein transport protein Sec24A, UniProt O95486)
SEC24B (Protein transport protein Sec24B, UniProt O95487)
SEC24C (Protein transport protein Sec24C, UniProt P53992)
SEC13 (Protein SEC13 homolog, UniProt P55735)
SEC31B (Protein transport protein Sec31B, UniProt Q9NQW1)
SAR1A (Small COPII coat GTPase SAR1A, UniProt Q9NR31)
SAR1B (Small COPII coat GTPase SAR1B, UniProt Q9Y6B6)

Evidence: biological system reconstruction evidence based on inference from background scientific knowledge used in manual assertion (ECO:0005547)
References: PMID 36594468, PMID 35101600, PMID 30065114, PMID 27413010

Complex: COPII vesicle coat complex
Complex Portal accession: CPX-2360

Mediates formation of the membrane vesicles that export newly synthesised proteins from the endoplasmic reticulum. Gene duplications have led to expansions of most COPII proteins in vertebrates suggesting multiple complex variants exist.

Properties: Upon exchange of GDP for GTP (catalysed by SEC12), SAR1 exposes an N-terminal amphipathic helix that inserts into the outer ER membrane leaflet, promoting curvature. SAR1 recruits SEC23/24 to the membrane to form the inner layer of the COPII coat. SEC24 binds transport cargo while SEC23 interacts with SAR1 and recruits the outer COPII components (SEC13/31) that form a cage around the vesicle by self-assembling into a polyhedron. The inner and outer proteins each form lattice structures. Both coats may help to reshape the membrane, and the inner-coat and outer-coat lattices move with respect to each other. These flexible properties could allow the coat to assemble on membranes with different shapes and curvatures, forming COPII vesicles with distinct sizes and shapes that can carry a range of cargoes.

Gene Ontology: endoplasmic reticulum (GO:0005783); COPII vesicle coat (GO:0030127); positive regulation of protein exit from endoplasmic reticulum (GO:0070863); positive regulation of ER to Golgi vesicle-mediated transport (GO:1902953)